E3 ubiquitin ligase: RNF220 (ring finger protein 220)
Species: Homo sapiens
Database: UbiBrowser, known E3 ligase substrates
Description: E3 family: RING

Substrates (6):
- SIN3A (SIN3 transcription regulator family member A): RNF220 protein is an E3 ligase promoting the ubiquitination and proteasomal degradation of SIN3 Transcription Regulator Family Member B (SIN3B), a chromatin-associated protein, which is primarily expressed in the nucleus of germ cells and plays a vital role in chromatin condensation; PMID 30500349
- SIN3B (SIN3 transcription regulator family member B): Co-expression of RNF220 promotes the ubiquitination and proteasomal degradation of Sin3B; PMID 20170641
- GLI1 (GLI family zinc finger 1): The results showed that RNF220 promoted K63-linked, but not K48-linked, polyubiquitination of Gli1–3 (Figures 5C, 5D, and S7B); PMID 31291587
- GLI2 (GLI family zinc finger 2): The results showed that RNF220 promoted K63-linked, but not K48-linked, polyubiquitination of Gli1–3 (Figures 5C, 5D, and S7B); PMID 31291587
- GLI3 (GLI family zinc finger 3): The results showed that RNF220 promoted K63-linked, but not K48-linked, polyubiquitination of Gli1–3 (Figures 5C, 5D, and S7B); PMID 31291587
- RNF220 (ring finger protein 220): Auto-ubiquitinated; leads to proteasomal degradation (By similarity)
